Pathway figure: Bright Circularly Polarized Electrochemiluminescence from Heterobinuclear IrIII–AuI Enantiomers
Paper: Bright Circularly Polarized Electrochemiluminescence from Heterobinuclear IrIII–AuI Enantiomers. Lavinia Ballerini, et al. Angew Chem Int Ed Engl. 2025 Nov 13;65(1). PMC12759247, S1

Caption: Synthetic pathway employed for the preparation of enantiopure complexes Δ‐IrAu‐3 and Λ‐IrAu‐3
